Level of organisation: Cellular
Cell type: histaminergic neuron
Component: process rhythmic excitation (GO:0043179), object histaminergic neuron (CL:0011110), action decreased
Upstream events: Antagonism, Histamine Receptor (H2)
Downstream events: N/A, sedation; Impairment, Learning and memory

Name: Decrease, histaminergic neuron excitation
Key event 633, AOP-Wiki

Part of:
- Histamine (H2) receptor antagonism leading to reduced survival (AOP 99, as key event)